2-Oxo-glutaric acid + 4-Amino-butanoic acid = L-Glutamic acid + Succinate semialdehyde ( Arginine and Proline metabolism )

Organism: Homo sapiens
Source: INOH (Pathway Commons 12) MI0020682

Steps:

Reaction 1: Transference
Inputs: Succinate semialdehyde + L-Glutamic acid
Outputs: 4-Amino-butanoic acid + 2-Oxo-glutaric acid
Reversible.
Compartment: cell
Catalysed by: ABAT
Where:
  Succinate semialdehyde = succinic semialdehyde
  4-Amino-butanoic acid = gamma-aminobutyric acid

Members (1): ABAT